Organism: Saccharomyces cerevisiae S288C
EC: 5.4.2.2
Location: Cytoplasm
General function: Involved in intramolecular transferase activity, phosphotransferases
Specific function: This enzyme participates in both the breakdown and synthesis of glucose. Can also act on mannose

Pathways
Amino sugar and nucleotide sugar metabolism (PW002413); Leloir Pathway (PW002397); Starch and sucrose metabolism (PW002481); Amino sugar and nucleotide sugar metabolism (ec00520); Galactose metabolism (ec00052); Glycolysis / Gluconeogenesis (ec00010); Pentose phosphate pathway (ec00030); Purine metabolism (ec00230)

Reactions
Glucose 1-phosphate => Glucose 6-phosphate
Beta-D-Glucose 6-phosphate <=> Glucose 1-phosphate
Glucose 1-phosphate <=> aldehydo-D-glucose 6-phosphate
Ribose 1-phosphate <=> alpha-D-ribose 5-phosphate

Metabolites
Ribose 1-phosphate; Glucose 1-phosphate; Beta-D-Glucose 6-phosphate; aldehydo-D-glucose 6-phosphate; alpha-D-ribose 5-phosphate; Glucose 6-phosphate

Gene Ontology
Function: binding; ion binding; cation binding; metal ion binding; magnesium ion binding; isomerase activity; intramolecular transferase activity; intramolecular transferase activity, phosphotransferases; catalytic activity
Process: primary metabolic process; carbohydrate metabolic process; metabolic process

References
PMID 8119301, PMID 9169872, PMID 17322287, PMID 14562106, PMID 15665377, PMID 17563356, PMID 18407956

Protein: Phosphoglucomutase-2 (PGM2, YMR105C, UniProt P37012); also called PGM 2, Glucose phosphomutase 2